A compound

Properties
* Formula: C9H11NO3
* Exact mass: 181.0739
* Mol weight: 181.19

Classification
* Compounds with biological roles > Peptides > Amino acids > Other amino acids

Name of this compound: D-Tyrosine
KEGG compound C06420
Also called: (R)-3-(p-Hydroxyphenyl)alanine; (R)-2-Amino-3-(p-hydroxyphenyl)propionic acid

Cross-references
* CAS: 556-02-5
* PubChem: 8655
* ChEBI: 28479
* PDB-CCD: DTY[PDBj]
* NIKKAJI: J9.196K
